SSC-Cohesin (Syster chromatids - Cohesin)
Signalling relations curated in SPIKE. Organism: Homo sapiens.
The syster chromatids are maintained together during some phases of the mytosis and the myosis, but should be seperated in a later stage by freeing them from the cohesin complex hold

- Complex with members: sister chromatide, Cohesin
- Upstream: WAPL inhibits (-) SSC-Cohesin by physical interaction, acting on RAD21 [Gandhi 2006, PMID 17112726]